Calcimycin
Micropogonias undulatus, Comparative Toxicogenomics Database, MeSH D000001

Calcimycin results in decreased activity of protein:
- CYP19A1 (PMID 16102761)

Interactions in context:
- [Calcimycin co-treated with Testosterone] results in decreased activity of CYP19A1 protein (PMID 16102761)
